enviPath rule bt0291-1129: Alkene > Alkane

SMIRKS Representation
[#6:1]=[#6:2]>>[#6:1]-[#6:2]
Reactant SMARTS
[#6:1]=[#6:2]
Reactant Filter SMARTS
Product SMARTS
[#6:1]-[#6:2]
Product Filter SMARTS
Included in Composite Rules
bt0291
Scenarios
Reactions
Eawag BBD reaction r0514 Eawag BBD reaction r0732 Eawag BBD reaction r1536 Eawag BBD reaction r1548 Eawag BBD reaction r1726
Pathways
1,1,1-Trichloro-2,2-bis-(4`-chlorophenyl)ethane (DDT) (anaerobic) 2,4-Dichlorotoluene Bisphenol A Limonene Methyl tert-butyl ether
